Organism: Persephonella marina (strain DSM 14350 / EX-H1)

Sub-pathway: succinate from succinyl-CoA (ligase route)
Step 1 of 1: Succinate--CoA ligase [ADP-forming] subunit beta, gene sucC (PERMA_1133), UniProt C0QQH3, EC 6.2.1.5
  succinyl-CoA + ADP + phosphate => succinate + ATP + CoA [RHEA:17661]
  succinyl-CoA + GDP + phosphate => GTP + succinate + CoA [RHEA:22120]
  Cofactors: Mg(2+)
  Function: Succinyl-CoA synthetase functions in the citric acid cycle (TCA), coupling the hydrolysis of succinyl-CoA to the synthesis of either ATP or GTP and thus represents the only step of substrate-level phosphorylation in the TCA. The beta subunit provides nucleotide specificity of the enzyme and binds the substrate succinate, while the binding sites for coenzyme A and phosphate are found in the alpha subunit.
  Evidence for the pathway: by sequence model

Pathway: tricarboxylic acid cycle (carbohydrate metabolism) in Persephonella marina (strain DSM 14350 / EX-H1).
